MNXR162964: Thiamine Pyrophosphate Phosphatase

Reaction: diphosphate (MNXM11) + thiamine phosphate (MNXM662) = thiamine diphosphate (MNXM256) + H2O (WATER)
Not balanced or not checked.
Compounds:
- diphosphate (MNXM11; chebi:33019), HO7P2, charge -3, SMILES [H]OP(=O)([O-])OP(=O)([O-])[O-]
- thiamine phosphate (MNXM662; chebi:37575), C12H16N4O4PS, charge -1, SMILES CC1=NC(N)=C(C[N+]2=CSC(CCOP(=O)([O-])[O-])=C2C)C=N1
- thiamine diphosphate (MNXM256; chebi:58937), C12H16N4O7P2S, charge -2, SMILES CC1=NC(N)=C(C[N+]2=CSC(CCOP(=O)([O-])OP(=O)([O-])[O-])=C2C)C=N1
- H2O (WATER; mnx:WATER), H2O, charge 0, SMILES [H]O[H]

The same reaction in each source database:
- BiGG THPPP (Thiamine Pyrophosphate Phosphatase): Diphosphate + Thiamin monophosphate = H2O H2O + Thiamine diphosphate
